Organism: Homo sapiens

Steps (the source gives no order; links and order are inferred where one step's product is used by another), forming a cycle whose starting point here is arbitrary:

Step 1
gpi-pld (GPLD1) -> gpi-pld (GPLD1) {active}
Catalysed by: ARF1 {active}
Leads to: step 2

Step 2: Complex assembly
coat protein + ARF1 {active} + ER cargo receptor -> coat protein/ARF1/ER cargo receptor
Catalysed by: gpi-pld (GPLD1) {active}
Where:
  coat protein = complex of CLTB, CLTA, COP (1313), COPA
  ER cargo receptor = any of KDELR1, KDELR3, KDELR2
  coat protein/ARF1/ER cargo receptor = complex of ARF1 {active}, CLTB, CLTA, ER cargo receptor, COP (1313), COPA
Leads to: step 3

Step 3
coat protein/ARF1/ER cargo receptor -> coat protein/ARF1/ER cargo receptor (cy)
Catalysed by: GAP
Where:
  coat protein/ARF1/ER cargo receptor (cy) = complex of ARF1 {active}, CLTB, CLTA, COP (1313), ER cargo receptor, COPA
  GAP = any of ARHGAP6, ARAP1, n-CHIMERIN (CHN1), p67phox (NCF2), ARFGAP3, ARFGAP1, ARAP2, DDEF1 (ASAP1), ARHGAP1, ARHGAP4, DDEF2 (ASAP2), RALBP1, ARHGAP5
Leads to: step 4

Step 4: Complex assembly
coat protein/ARF1/ER cargo receptor (cy) -> ER cargo receptor [endoplasmic reticulum] + coat protein + ARF1
Leads to: step 2, step 5

Step 5
ARF1 + gtp -> ARF1 {active} + guanosine diphosphate
Catalysed by: GEF
Where:
  GEF = any of BIG1 (ARFGEF1), GRP1 (CYTH3), GBF1, PSCD4 (CYTH4), PSCD1 (CYTH1), BIG2 (ARFGEF2), ARNO (CYTH2)
Leads to: step 1, step 2

Members (29): 1313, ARAP1, ARAP2, ARF1, ARFGAP1, ARFGAP3, ARFGEF1, ARFGEF2, ARHGAP1, ARHGAP4, ARHGAP5, ARHGAP6, ASAP1, ASAP2, CHN1, CLTA, CLTB, COPA, CYTH1, CYTH2, CYTH3, CYTH4, GBF1, GPLD1, KDELR1, KDELR2, KDELR3, NCF2, RALBP1

These steps make up the pathway: adp-ribosylation factor
BioCarta (as imported by the Pathway Interaction Database) arappathway